mraY (Phospho-N-acetylmuramoyl-pentapeptide-transferase, Q03521), Bacillus subtilis subsp. subtilis str. 168

Lipid metabolism enzyme curated in SwissLipids (SLP:000001812). Curated reactions: 1.

1. 1 di-trans,octa-cis-undecaprenyl phosphate + 1 UDP-N-acetyl-alpha-D-muramoyl-L-alanyl-gamma-D-glutamyl-L-lysyl-D-alanyl-D-alanine => 1 Mur2Ac(oyl-L-Ala-gamma-D-Glu-L-Lys-D-Ala-D-Ala)-diphospho-di-trans,octa-cis-undecaprenol + 1 UMP (RHEA:21921)